MNXR198731: nitrilotriacetate monooxygenase

Reaction: FMNH2 (MNXM1107623) + nitrilotriacetate (MNXM5852) + O2 (MNXM735438) = FMN (MNXM1364148) + aminodiacetate (MNXM5057) + glyoxylate (MNXM69) + H2O (WATER)
Mass and charge balanced.
EC numbers: 1.14.14.10 (nitrilotriacetate monooxygenase)

The same reaction in each source database:
- MetaCyc RXN-9508: nitrilotriacetate + dioxygen + FMNH2 => iminodiacetate + glyoxylate + H2O + FMN
- Rhea 31359: nitrilotriacetate + FMNH2 + O2 = aminodiacetate + FMN + glyoxylate + H2O
